# Tick-borne encephalitis vaccine
KEGG drug D12206
Also called: Ticovac (TN)

## Efficacy
* Active immunization (tick-borne encephalitis virus)

## Diseases
* Tick-borne encephalitis

## Classification
* Anatomical Therapeutic Chemical (ATC) classification > J ANTIINFECTIVES FOR SYSTEMIC USE > J07 VACCINES > J07B VIRAL VACCINES > J07BA Encephalitis vaccines > J07BA01 Encephalitis, tick borne, inactivated, whole virus
* Therapeutic category of drugs in Japan > 6  Agents against pathologic organisms and parasites > 63  Biological preparations > 631  Vaccines > 6313  Viral vaccines
* New drug approvals in the USA [br08319.html] > New molecular entities and new therapeutic biological products
* New drug approvals in Japan [br08318.html] > Drugs with new active ingredients
* New drug approvals in the USA, Europe and Japan [br08328.html] > Approval dates by FDA, EMA and PMDA

## Comment
* Prepared from tick-borne encephalitis (TBE) virus propagated in chick embryo fibroblast cells.
* Therapeutic category: 6313
* ATC code: J07BA01
* Product: D12206<JP/US>

## Cross-references
* PubChem: 497620619
